Biosynthesis of ossamycin in Streptomyces ossamyceticus

Organism: Streptomyces ossamyceticus (NCBI taxon 249581)
Biosynthetic class: PKS
Locus: MH763624.1, positions 1-112926. Evidence linking the locus to the compound: Gene expression correlated with compound production
Annotation: completeness unknown, quality questionable.

Compounds
- ossamycin: SMILES CC[C@H](C[C@H]1CCC[C@]2(O1)C[C@H]3[C@@H]([C@@H](O2)C[C@]4([C@@H](CC(O4)(C)C)C=CCCCCC[C@@]([C@@H]([C@H]([C@@H]([C@H]([C@@H]([C@](/C=C/C(=O)O3)(C)O)O)C)O)O[C@H]5CC[C@@H]([C@@H](O5)C)N(C)C)O)(C)O)O)C)O; database ids npatlas:NPA002420

Genes, in cluster order
- QBG82515.1 (574 aa, - strand): Integral membrane protein
- ossA9 (QBG82516.1; 260 aa, - strand): Thioesterase. predicted role: biosynthetic, additional; domain order Thioesterase
- ossA5 (QBG82517.1; 2191 aa, + strand): Polyketide synthase. predicted role: biosynthetic; domain order PKS_Docking_Nterm - PKS_KS(Modular-KS) - PKS_AT - PKS_DH - PKS_ER - PKS_KR - PKS_PP - PKS_Docking_Cterm
- ossA6 (QBG82518.1; 2214 aa, + strand): Polyketide synthase. predicted role: biosynthetic; domain order PKS_Docking_Nterm - PKS_KS(Modular-KS) - PKS_AT - PKS_DH - PKS_ER - PKS_KR - ACP - PKS_Docking_Cterm
- ossR (QBG82519.1; 865 aa, + strand): LuxR transcriptional regulator. predicted role: regulatory
- ossX1 (QBG82520.1; 69 aa, + strand): hypothetical protein
- ossC (QBG82521.1; 455 aa, + strand): Crotonyl-CoA reductase/carboxylase. predicted role: biosynthetic, additional; domain order PKS_ER
- ossD (QBG82522.1; 330 aa, + strand): keto acyl-CoA synthase III. predicted role: biosynthetic, additional; domains fabH
- ossL (QBG82523.1; 404 aa, + strand): cytochrome P450. predicted role: biosynthetic, additional; domains p450
- ossK (QBG82524.1; 404 aa, - strand): cytochrome P450. predicted role: biosynthetic, additional; domains p450
- ossO (QBG82525.1; 176 aa, + strand): putative spirocyclase
- ossA1 (QBG82526.1; 3194 aa, + strand): Polyketide synthase. predicted role: biosynthetic; domain order PKS_KS(Hybrid-KS) - PKS_AT - ACP - PKS_KS(Modular-KS) - PKS_AT - PKS_DH - PKS_KR - PKS_PP - PKS_Docking_Cterm
- ossA2 (QBG82527.1; 3691 aa, + strand): Polyketide synthase. predicted role: biosynthetic; domain order PKS_Docking_Nterm - PKS_KS(Modular-KS) - PKS_AT - PKS_KR - ACP - PKS_KS(Modular-KS) - PKS_AT - PKS_DH - PKS_ER - PKS_KR - PKS_PP - PKS_Docking_Cterm
- ossA3 (QBG82528.1; 4306 aa, + strand): Polyketide synthase. predicted role: biosynthetic; domain order PKS_Docking_Nterm - PKS_KS(Modular-KS) - PKS_AT - ACP - PKS_KS(Modular-KS) - PKS_AT - PKS_KR - PKS_PP - PKS_KS(Modular-KS) - PKS_AT - PKS_KR - PKS_PP - PKS_Docking_Cterm
- ossA4 (QBG82529.1; 3227 aa, + strand): Polyketide synthase. predicted role: biosynthetic; domain order PKS_Docking_Nterm - PKS_KS(Modular-KS) - PKS_AT - PKS_DH - ACP - PKS_KS(Modular-KS) - PKS_AT - PKS_DH - PKS_KR - ACP - PKS_Docking_Cterm
- ossM (QBG82530.1; 400 aa, + strand): cytochrome P450. predicted role: biosynthetic, additional; domains p450
- ossA7 (QBG82531.1; 3015 aa, + strand): cytochrome P450. predicted role: biosynthetic; domain order PKS_KS(Modular-KS) - PKS_AT - PKS_KR - ACP - PKS_KS(Modular-KS) - PKS_AT - PKS_KR - ACP - PKS_Docking_Cterm
- ossA8 (QBG82532.1; 3594 aa, + strand): Polyketide synthase. predicted role: biosynthetic; domain order PKS_Docking_Nterm - PKS_KS(Modular-KS) - PKS_AT - PKS_KR - ACP - PKS_KS(Modular-KS) - PKS_AT - PKS_DH - PKS_KR - PKS_PP - Thioesterase
- ossT (QBG82533.1; 333 aa, - strand): NDP-hexose 3-ketoreductase. predicted role: biosynthetic, additional
- ossS (QBG82534.1; 452 aa, - strand): NDP-hexose 2,3-dehydratase
- ossF (QBG82535.1; 396 aa, - strand): cytochrome P450. predicted role: biosynthetic, additional; domains p450
- ossZ1 (QBG82536.1; 198 aa, + strand): dTDP-4-dehydrorhamnose 3,5-epimerase. predicted role: biosynthetic, additional; domains dTDP_sugar_isom
- ossI (QBG82537.1; 251 aa, + strand): Methyltransferase. predicted role: biosynthetic, additional
- ossJ (QBG82538.1; 380 aa, + strand): dTDP-4-amino-4,6-dideoxygalactose transaminase. predicted role: biosynthetic, additional; domain order Aminotran_5
- ossQ (QBG82539.1; 439 aa, + strand): NDP-hexose 3,4-dehydratase. predicted role: biosynthetic, additional; domains DegT_DnrJ_EryC1
- ossG (QBG82540.1; 413 aa, - strand): Glycosyltransferase. predicted role: biosynthetic, additional; domains MGT
- ossX2 (QBG82541.1; 421 aa, - strand): Serine hydroxy methyltransferase. predicted role: biosynthetic, additional; domain order Aminotran_1_2
- QBG82542.1 (423 aa, - strand): ABC transporter. predicted role: transport
- QBG82543.1 (252 aa, - strand): sugar ABC transporter. predicted role: transport
- QBG82544.1 (363 aa, - strand): ABC transporter. predicted role: transport
- QBG82545.1 (844 aa, + strand): Regulatory protein. predicted role: other

References: PMID 31039188